Enzyme: CDK5
Species: Mus musculus
Database: iPTMnet
Note: the organism is that of the substrates

Substrates (phosphorylation sites) (10):
- Dcx (doublecortin): S287 (UniProt); S28 (UniProt); S297 (UniProt); S332 (UniProt); S339 (UniProt); T289 (UniProt); T326 (UniProt); PMID 15099191
- Clock (clock circadian regulator): T451 (UniProt); T461 (UniProt); PMID 24235147
- Cdk16 (cyclin dependent kinase 16): S95 (UniProt); PMID 21183079
- Ptk2 (PTK2 protein tyrosine kinase 2): S732 (UniProt); PMID 12941275
- Esyt1 (extended synaptotagmin-like protein 1): S314 (UniProt); PMID 19255425
- Trp53 (transformation related protein 53): S18 (UniProt); PMID 15195100
- Apex1 (apurinic/apyrimidinic endonuclease 1): T232 (UniProt); PMID 20473298
- App (amyloid beta precursor protein): T743 (UniProt); PMID 28720718
- Dab1 (disabled 1): S524 (UniProt); PMID 12077184
- Ppp1r9b (protein phosphatase 1, regulatory subunit 9B): S17 (UniProt); PMID 15728359
